Organism: Pseudomonas aeruginosa PAO1
Source: Abasy Atlas

Repressed targets (1):
- algU (PA0762), RNA polymerase sigma factor AlgU: strong evidence

Regulon: mucD regulon
Regulator gene: PA0766, serine protease MucD
